Whole body adaptation to stress following activation of CRHR1 by UCN, leading to signaling via G-alpha-s ("stimulatory", activating adenylate cyclase) (Human).
Organism: Homo sapiens
Type: Gene Ontology causal activity model

Activities in causal order:
1. corticotropin-releasing hormone activity, enabled by UCN [PMID 32004470]
   input: CRHR1 [PMID 32004470]
   occurs in: extracellular region [GO_REF:0000024]
   part of: positive regulation of corticotropin secretion (part of general adaptation syndrome) [PMID 11329063]
   directly positively regulates (+) step 2 (CRHR1 corticotrophin-releasing factor receptor activity) [PMID 32004469]
2. corticotrophin-releasing factor receptor activity, enabled by CRHR1 [PMID 32004470]
   input: GNAS [PMID 32004470]
   occurs in: plasma membrane [PMID 18292205]
   part of: adenylate cyclase-activating G protein-coupled receptor signaling pathway (part of positive regulation of corticotropin secretion (part of general adaptation syndrome)) [PMID 32004470]
   directly positively regulates (+) step 3 (GNAS G protein activity) [PMID 37963465]
3. G protein activity, enabled by GNAS [PMID 17110384]
   occurs in: cytoplasmic side of plasma membrane [PMID 12135370]
   part of: adenylate cyclase-activating G protein-coupled receptor signaling pathway [PMID 32698187]
   directly positively regulates (+) step 4 (ADCY6 adenylate cyclase activity) [PMID 17110384]
4. adenylate cyclase activity, enabled by ADCY6 [PMID 17916776, PMID 23842570]
   output: 3',5'-cyclic AMP [PMID 17916776, PMID 23842570]
   part of: adenylate cyclase-activating G protein-coupled receptor signaling pathway [PMID 17110384]
   indirectly positively regulates (+) step 5 (POMC hormone activity) [PMID 17916776, PMID 23842570]
5. hormone activity, enabled by POMC [PMID 8392067]
   input: MC4R [PMID 8392067]
   occurs in: extracellular region [PMID 8392067]
   part of: negative regulation of appetite [PMID 14764818]

Gene products: ADCY6, CRHR1, GNAS, MC4R, POMC, UCN